Curated chemical-gene interactions, Comparative Toxicogenomics Database
Organism: Homo sapiens

Interactions in context:
- the compound inhibits the reaction [Rosiglitazone promotes the reaction [PPARG protein binds to CREBBP protein]] (PMID 21296151)
- the compound binds to and results in decreased activity of PPARG protein (PMID 21296151)

Effects on cell and tissue processes:
- the compound results in increased apoptotic process, in MCF-7 Cells (PMID 21296151)
- the compound results in decreased cell population proliferation, in MCF-7 Cells (PMID 21296151)
- the compound results in increased negative regulation of mitotic cell cycle, in MCF-7 Cells (PMID 21296151)

Compound: 5-(5-(3-chloro-5-ethoxy-4-hydroxybenzylidene)-3-methyl-4-oxothiazolidin-2-ylideneamino)-2-chlorobenzoic acid (MeSH C558243)
